EFM3 (SGD:S000003890)
GO-CAM causal activity model. Organism: Saccharomyces cerevisiae S288C.

Annotated activities:
- EFM3 acts in peptidyl-lysine trimethylation (input EFT1) [mutant phenotype: PMID 25086354]
- EFM3 has protein-lysine N-methyltransferase activity; input EFT1 [direct assay: PMID 25086354]
Other statements:
- EFM3 (located in cytoplasm) [high throughput direct assay: PMID 14562095]